EC 1.14.16.1: phenylalanine 4-monooxygenase (BRENDA) (part 6 of 12)

KM (continued):
- 0.45 mM for S-methyl-ergothionine (at 37°C, 50 mM potassium phosphate buffer, pH 6.8); Rattus norvegicus [Patel 2008]
- 0.454 mM for L-phenylalanine (cofactor 6-methyl-5,6,7,8-tetrahydropterin, enzyme form II); Rattus norvegicus [Nakata 1980]
- 0.4675 mM for L-phenylalanine (mutant enzyme F258A, in 0.1 M Na-HEPES (pH 7.4) at 30°C); Chromobacterium violaceum [Ronau 2013]
- 0.47 mM for thienylalanine (native enzyme); Rattus norvegicus [Kaufman 1987b]
- 0.47 mM for thienylalanine (native enzyme, cofactor tetrahydrobiopterin); Rattus norvegicus [Kaufman 1987b]
- 0.478 mM for L-phenylalanine (mutant enzyme L101Y, at 30°C, in 50 mM HEPES-NaOH buffer (pH 7.5)); Chromobacterium violaceum [Kino 2009]
- 0.5 mM for tetrahydrobiopterin (pH 7.0, 25°C, recombinant enzyme); Colwellia psychrerythraea 34H [Leiros 2007]
- 0.504 mM for L-phenylalanine (cofactor 6-methyltetrahydropterin, maltose-binding-protein phenylalanine fusion protein); Homo sapiens [Martinez 1995]
- 0.55 mM for phenylalanine (cofactor dimethyltetrahydropterin); Homo sapiens [Abita 1987]
- 0.637 mM for L-phenylalanine (wild type enzyme, without preincubation with L-phenylalanine, 100 mM Tris-HCl (pH 7.5), at 37°C); Dictyostelium discoideum [Kim 2012]
- 0.64 mM for L-phenylalanine (at 37°C, 50 mM potassium phosphate buffer, pH 6.8); Homo sapiens [Patel 2008]
- 0.6872 mM for L-phenylalanine (mutant enzyme S230P, in 0.1 M Na-HEPES (pH 7.4) at 30°C); Chromobacterium violaceum [Ronau 2013]
- 0.72 mM for L-phenylalanine (cofactor 6-methyl-5,6,7,8-tetrahydropterin, enzyme form I); Rattus norvegicus [Nakata 1980]
- 0.735 mM for L-phenylalanine (in 100 mM Na-HEPES, pH 7.0 at 37°C); Legionella pneumophila [Flydal 2012]
- 0.87 mM for L-phenylalanine (post-translational activation of PAH in human hepatic cytosol fractions, activator: NO (nitric oxide) (0.01 mM), Vmax: 274.5 nmoles/min/mg, pH 6.8, 37°C); Homo sapiens [Antypa 2010]
- 0.9 mM for L-Phe (allelic combination wild-type/mutant V388M, Vmax: 0.9 micromol/min/mg, pH 6.8, 37°C); Homo sapiens [Boonyapiwat 2011]
- 1 mM for 4-Fluorophenylalanine (approx. value); Homo sapiens [Woo 1974]
- 1 mM for L-Phe (allelic combination wild-type/mutant R158Q, Vmax: 0.9 micromol/min/mg, pH 6.8, 37°C); Homo sapiens [Boonyapiwat 2011]
- 1 mM for L-Phe (allelic combination wild-type/mutant R261Q, Vmax: 0.9 micromol/min/mg, pH 6.8, 37°C); Homo sapiens [Boonyapiwat 2011]
- 1 mM for L-tryptophan (mutant enzyme W180F, at 30°C, in 50 mM HEPES-NaOH buffer (pH 7.5)); Chromobacterium violaceum [Kino 2009]
- 1.1 mM for L-phenylalanine (wild type enzyme, in 50 mM potassium phosphate buffer, pH 6.8, at 37°C); Homo sapiens [Boonyapiwat 2009]
- 1.2 mM for 6-methyltetrahydrobiopterin (pH 7.0, 25°C, mutant H290Q); Rattus norvegicus [Li 2008]
- 1.2 mM for L-Phe (pH 7.0, 25°C, mutant H290Q); Rattus norvegicus [Li 2008]
- 1.22 mM for L-phenylalanine (post-translational activation of PAH in human hepatic cytosol fractions, activator: N-ethylmaleimide (50 mM), Vmax: 224 nmoles/min/mg, pH 6.8, 37°C); Homo sapiens [Antypa 2010]
- 1.25 mM for L-phenylalanine (post-translational activation of PAH in human hepatic cytosol fractions, activator: ONOO- (peroxynitrite)(1 mM), Vmax: 260.4 nmoles/min/mg, pH 6.8, 37°C); Homo sapiens [Antypa 2010]
- 1.3 mM for phenylalanine (cofactor 6,7-dimethyltetrahydrobiopterin); Rattus norvegicus [Kaufman 1987b]
- 1.43 mM for L-phenylalanine (cofactor 6,7-dimethyl-5,6,7,8-tetrahydropterin, enzyme form II); Rattus norvegicus [Nakata 1980]
- 1.5-2 mM for L-phenylalanine (post-translational activation of PAH in human hepatic cytosol fractions, activator: HO (hydroxyl radical) (0.01 mM), Vmax: 241.6 nmoles/min/mg, pH 6.8, 37°C); Homo sapiens [Antypa 2010]
- 1.6 mM for 6-methyltetrahydrobiopterin (pH 7.0, 25°C, mutant E330Q); Rattus norvegicus [Li 2008]
- 1.6 mM for L-Phe (pH 7.0, 25°C, mutant E330Q); Rattus norvegicus [Li 2008]
- 1.7 mM for thienylalanine (cofactor tetrahydrobiopterin, lysolecithin activated enzyme); Rattus norvegicus [Kaufman 1987b]
- 1.7 mM for thienylalanine (lysolecithin-activated enzyme); Rattus norvegicus [Kaufman 1987b]
- 1.92 mM for L-phenylalanine (cofactor 6,7-dimethyl-5,6,7,8-tetrahydropterin, enzyme form I); Rattus norvegicus [Nakata 1980]
- 14.73 mM for S-carboxy-methyl-L-cysteine (at 37°C, 50 mM potassium phosphate buffer, pH 6.8); Rattus norvegicus [Patel 2008]
- 14.73 mM for S-carboxymethyl-L-cysteine (pH 6.8, 37°C); Rattus norvegicus [Goreish 2004]
- 14.73 mM for S-carboxymethyl-L-cysteine (wild type enzyme from hepatic cytosol); Rattus norvegicus [Steventon 2009a]
- 15 mM for S-carboxymethyl-L-cysteine (allelic combination wild-type/mutant I65T, Vmax: 18 micromol/min/mg, pH 6.8, 37°C); Homo sapiens [Boonyapiwat 2011]
- 16.22 mM for S-carboxymethyl-L-cysteine; Homo sapiens [Boonyapiwat 2008]
- 16.53 mM for S-carboxymethyl-L-cysteine (in pooled hepatic cytosolic enzyme fraction activated with 1 mM lysophosphatidylcholine, at 37°C); Homo sapiens [Boonyapiwat 2008]
- 16.53 mM for S-carboxymethyl-L-cysteine (post-translational activation of PAH in human hepatic cytosol fractions, activator: L-Phe (4 mM), Vmax: 0.87 nmoles/min/mg, pH 6.8, 37°C); Homo sapiens [Antypa 2010]
- 16.53 mM for S-carboxymethyl-L-cysteine (post-translational activation of PAH in human hepatic cytosol fractions, activator: lysophosphatidylcholine (5 mM), Vmax: 52.31 nmoles/min/mg, pH 6.8, 37°C); Homo sapiens [Antypa 2010]
- 16.53 mM for S-carboxymethyl-L-cysteine (wild type enzyme from hepatic cytosol); Homo sapiens [Steventon 2009a]
- 18 mM for S-carboxymethyl-L-cysteine (allelic combination wild-type/mutant R68S, Vmax: 17 micromol/min/mg, pH 6.8, 37°C); Homo sapiens [Boonyapiwat 2011]
- 18.32 mM for S-methyl-L-cysteine (at 37°C, 50 mM potassium phosphate buffer, pH 6.8); Homo sapiens [Patel 2008]
- 19 mM for S-carboxymethyl-L-cysteine (allelic combination wild-type/mutant I174T, Vmax: 2 micromol/min/mg, pH 6.8, 37°C); Homo sapiens [Boonyapiwat 2011]
- 2 mM for L-Phe (allelic combination wild-type/mutant I174T, Vmax: 0.7 micromol/min/mg, pH 6.8, 37°C); Homo sapiens [Boonyapiwat 2011]
- 2-3 mM for S-carboxymethyl-L-cysteine (allelic combination wild-type/mutant R261Q, Vmax: 15 micromol/min/mg, pH 6.8, 37°C); Homo sapiens [Boonyapiwat 2011]
- 2.38 mM for S-carboxymethyl-L-cysteine (post-translational activation of human cDNA-expressed PAH, activator: NO (nitric oxide) (0.01 mM), Vmax: 42.32 nmoles/min/mg, pH 6.8, 37°C); Homo sapiens [Antypa 2010]
- 2.75 mM for S-carboxymethyl-L-cysteine (post-translational activation of human cDNA-expressed PAH, activator: H2O2 (0.1 mM), Vmax: 36.5 nmoles/min/mg, pH 6.8, 37°C); Homo sapiens [Antypa 2010]
- 2.85 mM for L-phenylalanine (post-translational activation of PAH in human hepatic cytosol fractions, activator: lysophosphatidylcholine (5 mM), Vmax: 29.1 nmoles/min/mg, pH 6.8, 37°C); Homo sapiens [Antypa 2010]
- 20 mM for S-carboxymethyl-L-cysteine (allelic combination wild-type/mutant R158Q, Vmax: 3 micromol/min/mg, pH 6.8, 37°C); Homo sapiens [Boonyapiwat 2011]
- 20.3 mM for (S)-methyl-L-cysteine (wild type enzyme, in 50 mM potassium phosphate buffer, pH 6.8, at 37°C); Homo sapiens [Boonyapiwat 2009]
- 21 mM for S-carboxymethyl-L-cysteine (allelic combination wild-type/mutant R408W, Vmax: 2 micromol/min/mg, pH 6.8, 37°C); Homo sapiens [Boonyapiwat 2011]
- 24 mM for S-carboxymethyl-L-cysteine (allelic combination wild-type/mutant Y414C, Vmax: 22 micromol/min/mg, pH 6.8, 37°C); Homo sapiens [Boonyapiwat 2011]
- 25 mM for S-carboxymethyl-L-cysteine (allelic combination wild-type/mutant V388M, Vmax: 12 micromol/min/mg, pH 6.8, 37°C); Homo sapiens [Boonyapiwat 2011]
- 25.24 mM for S-carboxymethyl-L-cysteine; Homo sapiens [Boonyapiwat 2005]
- 25.24 mM for S-carboxymethyl-L-cysteine (wild type enzyme from Hep-G2 cell cytosol); Homo sapiens [Steventon 2009a]
- 29.8 mM for N-acetyl-(S)-carboxymethyl-L-cysteine (wild type enzyme, in 50 mM potassium phosphate buffer, pH 6.8, at 37°C); Homo sapiens [Boonyapiwat 2009]
- 3 mM for L-Phe (allelic combination wild-type/mutant R408W, Vmax: 0.7 micromol/min/mg, pH 6.8, 37°C); Homo sapiens [Boonyapiwat 2011]
- 3.01 mM for L-phenylalanine (post-translational activation of PAH in human hepatic cytosol fractions, activator: H2O2 (0.1 mM), Vmax: 205 nmoles/min/mg, pH 6.8, 37°C); Homo sapiens [Antypa 2010]
- 3.05 mM for L-phenylalanine (in pooled hepatic cytosolic enzyme fraction, at 37°C); Homo sapiens [Boonyapiwat 2008]
- 3.05 mM for L-phenylalanine (post-translational activation of PAH in human hepatic cytosol fractions, activator: L-Phe (4 mM), Vmax: 14.23 nmoles/min/mg, pH 6.8, 37°C); Homo sapiens [Antypa 2010]
- 3.1 mM for L-methionine (at 37°C, 50 mM potassium phosphate buffer, pH 6.8); Homo sapiens [Patel 2008]
- 3.2 mM for S-carboxymethyl-L-cysteine (post-translational activation of human cDNA-expressed PAH, activator: HO (hydroxyl radical) (0.01 mM), Vmax: 36.5 nmoles/min/mg, pH 6.8, 37°C); Homo sapiens [Antypa 2010]
- 3.4 mM for 6-methyltetrahydrobiopterin (pH 7.0, 25°C, mutant H290E); Rattus norvegicus [Li 2008]
- 3.4 mM for L-Phe (pH 7.0, 25°C, mutant H290E); Rattus norvegicus [Li 2008]
- 3.44 mM for L-tryptophan (wild type enzyme, at 30°C, in 50 mM HEPES-NaOH buffer (pH 7.5)); Chromobacterium violaceum [Kino 2009]
- 3.54 mM for L-tryptophan (mutant enzyme L101Y, at 30°C, in 50 mM HEPES-NaOH buffer (pH 7.5)); Chromobacterium violaceum [Kino 2009]
- 32.1 mM for N-acetyl-(S)-methyl-L-cysteine (wild type enzyme, in 50 mM potassium phosphate buffer, pH 6.8, at 37°C); Homo sapiens [Boonyapiwat 2009]
- 4.06 mM for L-tryptophan (mutant enzyme L101Y/W180F, at 30°C, in 50 mM HEPES-NaOH buffer (pH 7.5)); Chromobacterium violaceum [Kino 2009]
- 4.1 mM for S-carboxymethyl-L-cysteine (post-translational activation of human cDNA-expressed PAH, activator: ONOO- (peroxynitrite)(1 mM), Vmax: 41.27 nmoles/min/mg, pH 6.8, 37°C); Homo sapiens [Antypa 2010]
- 4.38 mM for S-carboxymethyl-L-cysteine (post-translational activation of PAH in human hepatic cytosol fractions, activator: NO (nitric oxide) (0.01 mM), Vmax: 500 nmoles/min/mg, pH 6.8, 37°C); Homo sapiens [Antypa 2010]
- 4.6 mM for S-carboxy-methyl-L-cysteine (at 37°C, 50 mM potassium phosphate buffer, pH 6.8); Homo sapiens [Patel 2008]
- 4.62 mM for S-carboxymethyl-L-cysteine (post-translational activation of PAH in human hepatic cytosol fractions, activator: H2O2 (0.1 mM), Vmax: 430 nmoles/min/mg, pH 6.8, 37°C); Homo sapiens [Antypa 2010]
- 4.9 mM for L-tryptophan (cofactor 2-amino-4-hydroxy-6-methyltetrahydropteridine); Rattus norvegicus [Nakata 1980]
- 43.25 mM for S-methyl-L-cysteine (at 37°C, 50 mM potassium phosphate buffer, pH 6.8); Rattus norvegicus [Patel 2008]
- 43.25 mM for S-methyl-L-cysteine (pH 6.8, 37°C); Rattus norvegicus [Goreish 2004]
- 43.25 mM for S-methyl-L-cysteine (wild type enzyme from hepatic cytosol); Rattus norvegicus [Steventon 2009a]
- 44.63 mM for S-methyl-L-cysteine (wild type enzyme from hepatic cytosol); Homo sapiens [Steventon 2009a]
- 5.23 mM for S-carboxymethyl-L-cysteine (post-translational activation of PAH in human hepatic cytosol fractions, activator: N-ethylmaleimide (50 mM), Vmax: 450 nmoles/min/mg, pH 6.8, 37°C); Homo sapiens [Antypa 2010]
- 500 mM for L-phenylalanine (mutant enzyme R270K, at pH 7.0 and 25°C); Rattus norvegicus [Roberts 2014]
- 51.6 mM for S-methyl-L-cysteine (wild type enzyme from Hep-G2 cell cytosol); Homo sapiens [Steventon 2009a]
- 55.97 mM for N-acetyl-S-carboxymethyl-L-cysteine (wild type enzyme from hepatic cytosol); Rattus norvegicus [Steventon 2009a]
- 57.15 mM for N-acetyl-S-carboxymethyl-L-cysteine (wild type enzyme from hepatic cytosol); Homo sapiens [Steventon 2009a]
- 58.92 mM for N-acetyl-S-methyl-L-cysteine (wild type enzyme from hepatic cytosol); Rattus norvegicus [Steventon 2009a]
- 6.49 mM for S-carboxymethyl-L-cysteine (post-translational activation of PAH in human hepatic cytosol fractions, activator: HO (hydroxyl radical) (0.01 mM), Vmax: 455 nmoles/min/mg, pH 6.8, 37°C); Homo sapiens [Antypa 2010]
- 6.9 mM for 6-methyltetrahydrobiopterin (pH 7.0, 25°C, mutant H285Q); Rattus norvegicus [Li 2008]
- 6.9 mM for L-Phe (pH 7.0, 25°C, mutant H285Q); Rattus norvegicus [Li 2008]
- 60.54 mM for N-acetyl-S-methyl-L-cysteine (wild type enzyme from hepatic cytosol); Homo sapiens [Steventon 2009a]
- 63.8 mM for N-acetyl-S-carboxymethyl-L-cysteine (wild type enzyme from Hep-G2 cell cytosol); Homo sapiens [Steventon 2009a]
- 68.25 mM for N-acetyl-S-methyl-L-cysteine (wild type enzyme from Hep-G2 cell cytosol); Homo sapiens [Steventon 2009a]
- 7.14 mM for L-phenylalanine; Homo sapiens [Boonyapiwat 2005]
- 7.54 mM for S-carboxymethyl-L-cysteine (post-translational activation of PAH in human hepatic cytosol fractions, activator: ONOO- (peroxynitrite)(1 mM), Vmax: 481 nmoles/min/mg, pH 6.8, 37°C); Homo sapiens [Antypa 2010]
- 7.65 mM for S-carboxymethyl-L-cysteine (post-translational activation of human cDNA-expressed PAH, activator: N-ethylmaleimide (50 mM), Vmax: 5.58 nmoles/min/mg, pH 6.8, 37°C); Homo sapiens [Antypa 2010]
- 7.75 mM for L-methionine (at 37°C, 50 mM potassium phosphate buffer, pH 6.8); Rattus norvegicus [Patel 2008]
- 8 mM for S-carboxymethyl-L-cysteine (allelic combination wild-type/wild-type, Vmax: 114 micromol/min/mg, pH 6.8, 37°C); Homo sapiens [Boonyapiwat 2011]
- 8.1 mM for S-carboxymethyl-L-cysteine (post-translational activation of human cDNA-expressed PAH, activator: L-Phe (4 mM), Vmax: 0.07 nmoles/min/mg, pH 6.8, 37°C); Homo sapiens [Antypa 2010]
- 8.3 mM for (S)-carboxymethyl-L-cysteine (wild type enzyme, in 50 mM potassium phosphate buffer, pH 6.8, at 37°C); Homo sapiens [Boonyapiwat 2009]
- 8.3 mM for S-carboxymethyl-L-cysteine (post-translational activation of human cDNA-expressed PAH, activator: lysophosphatidylcholine (5 mM), Vmax: 4.38 nmoles/min/mg, pH 6.8, 37°C); Homo sapiens [Antypa 2010]
- 8.5 mM for L-tryptophan (cofactor 2-amino-4-hydroxy-6,7-dimethyltetrahydropteridine, enzyme form I); Rattus norvegicus [Nakata 1980]
- for L-phenylalanine (wild-type, pH 7.3, 25°C, measurement by standard discontinuous PAH activity assay (HPLC and fluorimetric detection): Vmax: 0.495 micromol L-Tyr/min/mg (without L-Phe preincubation), 1.55 micromol L-Tyr/min/mg (with L-Phe preincubation), S0.5: 0.318 mM (without L-Phe preincubation), S0.5: 0.154 mM (with L-Phe preincubation)); Homo sapiens [Gersting 2010]

kcat:
- wild-type PAH kinetic analyses using a new assay reveal cooperativity of activated PAH toward (6R)-L-erythro-5,6,7,8-tetrahydrobiopterin; Homo sapiens [Gersting 2010]
- 0.0183 s-1 for phenylalanine (Ser2-Gln428 deletion mutant, tetrameric form); Homo sapiens [Knappskog 1996]
- 0.031-0.51 s-1 for 6-methyl-tetrahydrobiopterin (pH 7.0, 25°C, recombinant mutant DELTA 117PheH); Rattus norvegicus [Pavon 2006]
- 0.04-1.97 s-1 for L-phenylalanine (pH 7.0, 25°C, with cofactor 6-methyl-tetrahydrobiopterin, recombinant mutant DELTA 117PheH); Rattus norvegicus [Pavon 2006]
- 0.135 s-1 for phenylalanine (Ser2-Gln428 deletion mutant, L-phenylalanine activated, dimeric form); Homo sapiens [Knappskog 1996]
- 0.165 s-1 for phenylalanine (Ser2-Gln428 deletion mutant, lysophosphatidylcholine activated, dimeric form); Homo sapiens [Knappskog 1996]
- 0.18 s-1 for L-phenylalanine (mutant enzyme W180F, at 30°C, in 50 mM HEPES-NaOH buffer (pH 7.5)); Chromobacterium violaceum [Kino 2009]
- 0.2 s-1 for 5,6,7,8-tetrahydrobiopterin (mutant enzyme W180F, at 30°C, in 50 mM HEPES-NaOH buffer (pH 7.5)); Chromobacterium violaceum [Kino 2009]
- 0.2 s-1 for 5,6,7,8-tetrahydrobiopterin (wild type enzyme, at 30°C, in 50 mM HEPES-NaOH buffer (pH 7.5)); Chromobacterium violaceum [Kino 2009]
- 0.233 s-1 for phenylalanine (Ser2-Gln428 deletion mutant, lysophosphatidylcholine and phenylalanine activated, dimeric form); Homo sapiens [Knappskog 1996]
- 0.3 s-1 for L-phenylalanine (pH 7.0, 25°C, with cofactor 6-methyl-tetrahydrobiopterin, recombinant mutant DELTA 117PheH V379D); Rattus norvegicus [Pavon 2006]
- 0.363 s-1 for phenylalanine (recombinant enzyme, tetrameric form); Homo sapiens [Knappskog 1996]
- 0.4 s-1 for L-tryptophan (wild type enzyme, at 30°C, in 50 mM HEPES-NaOH buffer (pH 7.5)); Chromobacterium violaceum [Kino 2009]
- 0.45 s-1 for phenylalanine (Asp112-Lys452 deletion mutant, lysophosphatidylcholine activated, tetrameric form); Homo sapiens [Knappskog 1996]
- 0.5 s-1 for phenylalanine (Asp112-Lys452 deletion mutant, tetrameric form); Homo sapiens [Knappskog 1996]
- 0.51 s-1 for L-tryptophan (mutant enzyme W180F, at 30°C, in 50 mM HEPES-NaOH buffer (pH 7.5)); Chromobacterium violaceum [Kino 2009]
- 0.57 s-1 for 5,6,7,8-tetrahydrobiopterin (mutant enzyme L101Y, at 30°C, in 50 mM HEPES-NaOH buffer (pH 7.5)); Chromobacterium violaceum [Kino 2009]
- 0.57 s-1 for L-phenylalanine (mutant enzyme L101Y/W180F, at 30°C, in 50 mM HEPES-NaOH buffer (pH 7.5)); Chromobacterium violaceum [Kino 2009]
- 0.6 s-1 for 5,6,7,8-tetrahydrobiopterin (mutant enzyme L101Y/W180F, at 30°C, in 50 mM HEPES-NaOH buffer (pH 7.5)); Chromobacterium violaceum [Kino 2009]
- 0.633 s-1 for phenylalanine (V379D mutant enzyme); Rattus norvegicus [Daubner 2000]
- 0.667 s-1 for phenylalanine (Gly103-Gln428 deletion mutant, lysophosphatidylcholine activated, dimeric form); Homo sapiens [Knappskog 1996]
- 0.877 s-1 for phenylalanine (recombinant enzyme, lysophosphatidylcholine activated, tetrameric form); Homo sapiens [Knappskog 1996]
- 0.9 s-1 for 6,7-dimethyltetrahydropterin (mutant enzyme I234D, at 25°C with 50 mM HEPES (pH 7.2), 5 mM dithiothreitol); Chromobacterium violaceum [Panay 2008]
- 0.952 s-1 for phenylalanine (Gly103-Gln428 deletion mutant, tetrameric form); Homo sapiens [Knappskog 1996]
- 1.02 s-1 for L-tryptophan (mutant enzyme L101Y, at 30°C, in 50 mM HEPES-NaOH buffer (pH 7.5)); Chromobacterium violaceum [Kino 2009]
- 1.05 s-1 for phenylalanine (Asp112-Lys452 deletion mutant, L-phenylalanine activated, tetrameric form); Homo sapiens [Knappskog 1996]
- 1.05 s-1 for phenylalanine (Asp112-Lys452 deletion mutant, lysophosphatidylcholine and phenylalanine activated, tetrameric form); Homo sapiens [Knappskog 1996]
- 1.12 s-1 for 6-methyl-tetrahydrobiopterin (pH 7.0, 25°C, recombinant mutant DELTA 117PheH V379D); Rattus norvegicus [Pavon 2006]
- 1.24 s-1 for phenylalanine (Gly103-Gln428 deletion mutant, lysophosphatidylcholine and phenylalanine activated, dimeric form); Homo sapiens [Knappskog 1996]
- 1.3 s-1 for phenylalanine (recombinant enzyme, L-phenylalanine activated, tetrameric form); Homo sapiens [Knappskog 1996]
- 1.33 s-1 for phenylalanine (Gly103-Gln428 deletion mutant, L-phenylalanine activated, dimeric form); Homo sapiens [Knappskog 1996]
- 1.4 s-1 for 6,7-dimethyltetrahydropterin (wild type enzyme, at 25°C with 50 mM HEPES (pH 7.2), 5 mM dithiothreitol); Chromobacterium violaceum [Panay 2008]
- 1.59 s-1 for phenylalanine (recombinant enzyme, lysophosphatidylcholine and phenylalanine activated, tetrameric form); Homo sapiens [Knappskog 1996]
- 1.6 s-1 for 6-methyltetrahydropterin (wild type enzyme, at 25°C with 50 mM HEPES (pH 7.2), 5 mM dithiothreitol); Chromobacterium violaceum [Panay 2008]
- 1.93 s-1 for L-phenylalanine (wild type enzyme, at 30°C, in 50 mM HEPES-NaOH buffer (pH 7.5)); Chromobacterium violaceum [Kino 2009]
- 10.1 s-1 for phenylalanine (Y277H mutant enzyme); Rattus norvegicus [Daubner 2000]
- 10.9 s-1 for L-phenylalanine (mutant enzyme F258A, in 0.1 M Na-HEPES (pH 7.4) at 30°C); Chromobacterium violaceum [Ronau 2013]
- 14 s-1 for phenylalanine (H264Q mutant enzyme); Rattus norvegicus [Daubner 2000]
- 16 s-1 for phenylalanine (recombinant wild-type enzyme); Rattus norvegicus [Daubner 2000]
- 18 s-1 for L-phenylalanine (wild type enzyme, in 0.1 M Na-HEPES (pH 7.4) at 30°C); Chromobacterium violaceum [Ronau 2013]
- 2.08 s-1 for L-tryptophan (mutant enzyme L101Y/W180F, at 30°C, in 50 mM HEPES-NaOH buffer (pH 7.5)); Chromobacterium violaceum [Kino 2009]
- 2.08 s-1 for phenylalanine (H264Q/Y277H/V379D mutant enzyme); Rattus norvegicus [Daubner 2000]
- 2.2 s-1 for L-phenylalanine (mutant enzyme L48V, at pH 7.0 and 23°C); Rattus norvegicus [Zhang 2016]
- 21.5 s-1 for L-phenylalanine (mutant enzyme T254A, in 0.1 M Na-HEPES (pH 7.4) at 30°C); Chromobacterium violaceum [Ronau 2013]
- 3-6 s-1 for 6,7-dimethyl-5,6,7,8-tetrahydrobiopterin; Chromobacterium violaceum [Volner 2003]
- 4.68 s-1 for phenylalanine (H264Q/V379D mutant enzyme); Rattus norvegicus [Daubner 2000]
- 4.9 s-1 for L-phenylalanine (mutant enzyme S230P, in 0.1 M Na-HEPES (pH 7.4) at 30°C); Chromobacterium violaceum [Ronau 2013]
- 5.8 s-1 for L-phenylalanine (mutant enzyme A47G, at pH 7.0 and 23°C); Rattus norvegicus [Zhang 2016]
- 5.83 s-1 for L-phenylalanine (mutant enzyme L101Y, at 30°C, in 50 mM HEPES-NaOH buffer (pH 7.5)); Chromobacterium violaceum [Kino 2009]
- 6.5 s-1 for L-phenylalanine (mutant enzyme H64N, at pH 7.0 and 23°C); Rattus norvegicus [Zhang 2016]
- 6.53 s-1 for phenylalanine (truncated enzyme containing C-terminal 334 amino acids); Homo sapiens [Daubner 1997]
- 6.58 s-1 for phenylalanine (recombinant wild-type enzyme); Homo sapiens [Daubner 1997]
- 6.62 s-1 for L-phenylalanine (wild type enzyme, without preincubation with L-phenylalanine, 100 mM Tris-HCl (pH 7.5), at 37°C); Dictyostelium discoideum [Kim 2012]
- 7.85 s-1 for 6-methyl-tetrahydrobiopterin (pH 7.0, 25°C, recombinant mutant DELTA 117PheH); Rattus norvegicus [Pavon 2006]
- 8.55 s-1 for L-phenylalanine (pH 7.0, 25°C, with cofactor 6-methyl-tetrahydrobiopterin, recombinant mutant DELTA 117PheH); Rattus norvegicus [Pavon 2006]
- 8.81 s-1 for L-phenylalanine (mutant enzyme Y155A, in 0.1 M Na-HEPES (pH 7.4) at 30°C); Chromobacterium violaceum [Ronau 2013]
- 8.93 s-1 for L-phenylalanine (wild type enzyme, 5 min preincubation with L-phenylalanine, 100 mM Tris-HCl (pH 7.5), at 37°C); Dictyostelium discoideum [Kim 2012]
- 9.08 s-1 for phenylalanine (cofactor 6,7-dimethyl-5,6,7,8-tetrahydropterin); Rattus norvegicus [Nakata 1980]
- 9.7 s-1 for L-phenylalanine (wild type enzyme, at pH 7.0 and 23°C); Rattus norvegicus [Zhang 2016]

kcat/KM:
- 0.59 mM-1 s-1 for L-phenylalanine (mutant enzyme D139N, at pH 7.4 and 20°C); Chromobacterium violaceum [Ronau 2014]
- 0.8 mM-1 s-1 for 6,7-dimethyl-5,6,7,8-tetrahydropterin (mutant enzyme D139N, at pH 7.4 and 20°C); Chromobacterium violaceum [Ronau 2014]
- 130 mM-1 s-1 for 6,7-dimethyl-5,6,7,8-tetrahydropterin (wild type enzyme, at pH 7.4 and 20°C); Chromobacterium violaceum [Ronau 2014]
- 14 mM-1 s-1 for L-phenylalanine (mutant enzyme F258A, in 0.1 M Na-HEPES (pH 7.4) at 30°C); Chromobacterium violaceum [Ronau 2013]
- 2.8 mM-1 s-1 for L-phenylalanine (mutant enzyme D139N, at pH 7.4 and 20°C); Chromobacterium violaceum [Ronau 2014]
- 25 mM-1 s-1 for L-phenylalanine (mutant enzyme Y155A, in 0.1 M Na-HEPES (pH 7.4) at 30°C); Chromobacterium violaceum [Ronau 2013]
- 28.3 mM-1 s-1 for L-phenylalanine (mutant enzyme R270K, at pH 7.0 and 25°C); Rattus norvegicus [Roberts 2014]
- 32 mM-1 s-1 for L-phenylalanine (mutant enzyme T254A, in 0.1 M Na-HEPES (pH 7.4) at 30°C); Chromobacterium violaceum [Ronau 2013]
- 48 mM-1 s-1 for L-phenylalanine (wild type enzyme, at pH 7.4 and 20°C); Chromobacterium violaceum [Ronau 2014]
- 48 mM-1 s-1 for L-phenylalanine (wild type enzyme, in 0.1 M Na-HEPES (pH 7.4) at 30°C); Chromobacterium violaceum [Ronau 2013]
- 5.1 mM-1 s-1 for 6,7-dimethyl-5,6,7,8-tetrahydropterin (mutant enzyme D139N, at pH 7.4 and 20°C); Chromobacterium violaceum [Ronau 2014]
- 5.6 mM-1 s-1 for L-phenylalanine (mutant enzyme S230P, in 0.1 M Na-HEPES (pH 7.4) at 30°C); Chromobacterium violaceum [Ronau 2013]
- 7.1 mM-1 s-1 for L-phenylalanine (mutant enzyme D139N, at pH 7.4 and 20°C); Chromobacterium violaceum [Ronau 2014]
- 9.4 mM-1 s-1 for 6,7-dimethyl-5,6,7,8-tetrahydropterin (mutant enzyme D139N, at pH 7.4 and 20°C); Chromobacterium violaceum [Ronau 2014]

Specific activity:
- Hill coefficient of wild-type tetramer, substrate L-phenylalanine, 1.9, for wild-type dimer, 0.8, for N-terminal deletion mutant, 1.1, for C-terminal deletion mutant, 1.1; Homo sapiens [Stokka 2003]
- phenlyalanine level determination by the phenylalanine breath test, overview; Homo sapiens [Okano 2007]
- 0.00009 µmol/min/mg (activity in liver of males living in an area with high emissions of SO2 and nitrogen oxides, cofactor tetrahydrobiopterin); Callorhinus ursinus [Donlon 1998]
- 0.00033 µmol/min/mg (activity in liver of males, cofactor tetrahydrobiopterin); Callorhinus ursinus [Donlon 1998]
- 0.0009 µmol/min/mg (mutant enzyme V388M, using S-carboxymethyl-L-cysteine as substrate); Homo sapiens [Steventon 2009a]
- 0.00097 µmol/min/mg (activity in liver of males, cofactor tetrahydrobiopterin); Apodemus sylvaticus [Donlon 1998]
- 0.0014 µmol/min/mg (mutant enzyme I65T, using S-carboxymethyl-L-cysteine as substrate); Homo sapiens [Steventon 2009a]
- 0.0014 µmol/min/mg (mutant enzyme R68S, using S-carboxymethyl-L-cysteine as substrate); Homo sapiens [Steventon 2009a]
- 0.0015 µmol/min/mg (mutant enzyme Y414C, using S-carboxymethyl-L-cysteine as substrate); Homo sapiens [Steventon 2009a]
- 0.0016 µmol/min/mg (mutant enzyme R261Q, using S-carboxymethyl-L-cysteine as substrate); Homo sapiens [Steventon 2009a]
- 0.0049 µmol/min/mg (L-phenylalanine-activated mutant enzyme S231F, at 25°C); Homo sapiens [Stojiljkovic 2009]
- 0.0052 µmol/min/mg (non-L-phenylalanine-activated mutant enzyme S231F, at 25°C); Homo sapiens [Stojiljkovic 2009]
- 0.006 µmol/min/mg (activity in liver of males, cofactor 6,7-dimethyltetrahydropterin); Apodemus sylvaticus [Donlon 1998]
- 0.055 µmol/min/mg (I65T mutant enzyme, cofactor 6-methyltetrahydropterin); Homo sapiens [Leandro 2000]
- 0.073 µmol/min/mg (wild type enzyme, using S-carboxymethyl-L-cysteine as substrate); Homo sapiens [Steventon 2009a]
- 0.09 µmol/min/mg (cofactor 6,7-dimethyltetrahydropterin); Bos taurus [Doskeland 1987]
- 0.099 µmol/min/mg (R270K mutant enzyme, expression in the absence of glycerol in the growth medium, cofactor 6-methyltetrahydropterin); Homo sapiens [Leandro 2001]
- 0.105 µmol/min/mg (activity in liver of males living in an area with high emissions of SO2 and nitrogen oxides, cofactor 6,7-dimethyltetrahydropterin); Callorhinus ursinus [Donlon 1998]
- 0.106 µmol/min/mg; Homo sapiens [Abita 1987]
- 0.17 µmol/min/mg (cofactor 6-methyltetrahydropterin); Bos taurus [Doskeland 1987]
- 0.225 µmol/min/mg (liver enzyme); Homo sapiens [Woo 1974]
- 0.23 µmol/min/mg (R270K mutant enzyme, expression in the presence of glycerol in the growth medium, cofactor 6-methyltetrahydropterin); Homo sapiens [Leandro 2001]
- 0.23 µmol/min/mg (cofactor tetrahydrobiopterin); Bos taurus [Doskeland 1987]
- 0.247 µmol/min/mg (activity in liver of males, cofactor 6,7-dimethyltetrahydropterin); Callorhinus ursinus [Donlon 1998]
- 0.307 µmol/min/mg (mutant enzyme W180F, at 30°C, using L-phenylalanine as substrate); Chromobacterium violaceum [Kino 2009]
- 0.342 µmol/min/mg (mutant enzyme W180F, at 30°C, using 5,6,7,8-tetrahydrobiopterin as substrate); Chromobacterium violaceum [Kino 2009]
- 0.347 µmol/min/mg (wild type enzyme, at 30°C, using 5,6,7,8-tetrahydrobiopterin as substrate); Chromobacterium violaceum [Kino 2009]
- 0.408 µmol/min/mg (V388M mutant enzyme, cofactor tetrahydrobiopterin); Homo sapiens [Leandro 2000]
- 0.4169 µmol/min/mg (non-L-phenylalanine-activated wild type enzyme, at 25°C); Homo sapiens [Stojiljkovic 2009]
- 0.424 µmol/min/mg (maltose-binding-protein phenylalanine hydroxylase fusion protein, dimeric form); Homo sapiens [Martinez 1995]
- 0.44 µmol/min/mg (liver enzyme); Macaca fascicularis [Cotton 1975]
- 0.505 µmol/min/mg (mutant enzyme V388M, using L-phenylalanine as substrate); Homo sapiens [Steventon 2009a]
- 0.536 µmol/min/mg (R261Q mutant enzyme, cofactor tetrahydrobiopterin); Homo sapiens [Leandro 2000]
- 0.59 µmol/min/mg; Rattus norvegicus [Kaufman 1987b, Nakata 1980]
- 0.69 µmol/min/mg (wild type enzyme, at 30°C, using L-tryptophan as substrate); Chromobacterium violaceum [Kino 2009]
- 0.7418 µmol/min/mg (L-phenylalanine-activated wild type enzyme, at 25°C); Homo sapiens [Stojiljkovic 2009]
- 0.745 µmol/min/mg (V388M mutant enzyme, cofactor 6-methyltetrahydropterin); Homo sapiens [Leandro 2000]
- 0.75 µmol/min/mg (mutant enzyme R408W, using L-phenylalanine as substrate, in 100 mM Na-HEPES buffer, pH 7.0, at 25°C); Homo sapiens [Dobrowolski 2009b]
- 0.77 µmol/min/mg (mutant R68V, preincubation with L-phenylalanine); Homo sapiens [Thorolfsson 2003]
- 0.78 µmol/min/mg (R261Q mutant enzyme, cofactor 6-methyltetrahydropterin); Homo sapiens [Leandro 2000]
- 0.893 µmol/min/mg (mutant enzyme W180F, at 30°C, using L-tryptophan as substrate); Chromobacterium violaceum [Kino 2009]
- 1 µmol/min/mg (mutant enzyme L101Y, at 30°C, using 5,6,7,8-tetrahydrobiopterin as substrate); Chromobacterium violaceum [Kino 2009]
- 1 µmol/min/mg (mutant enzyme L101Y/W180F, at 30°C, using L-phenylalanine as substrate); Chromobacterium violaceum [Kino 2009]
- 1.05 µmol/min/mg (mutant enzyme L101Y/W180F, at 30°C, using 5,6,7,8-tetrahydrobiopterin as substrate); Chromobacterium violaceum [Kino 2009]

References:
[Daubner 2000] Daubner, S.C.; Melendez, J.; Fitzpatrick, P.F. Reversing the substrate specificities of phenylalanine and tyrosine hydroxylase: aspartate 425 of tyrosine hydroxylase is essential for L-DOPA formation (2000), Biochemistry, 39, 9652-9661.
[Kaufman 1987b] Kaufman, S. Phenylalanine 4-monooxygenase from rat liver (1987), Methods Enzymol., 142, 3-17.
[Abita 1987] Abita, J.P.; Blandin-Savoja, F.; Rey, F. Phenylalanine 4-monooxygenase from human liver (1987), Methods Enzymol., 142, 27-35.
[Doskeland 1987] Doskeland, A.P.; Doskeland, S.O.; Flatmark, T. Phenylalanine 4-monooxygenase from bovine liver (1987), Methods Enzymol., 142, 35-44.
[Nakata 1980] Nakata, H.; Fujisawa, H. Purification and characterization of phenylalanine 4-monooxygenase from rat liver (1980), Biochim. Biophys. Acta, 614, 313-327.
[Cotton 1975] Cotton, R.G.H.; Grattan, P.J. Phenylalanine hydroxylase of Macaca irus A simple purification by affinity chromatography (1975), Eur. J. Biochem., 60, 427-430.
[Woo 1974] Woo, S.L.C.; Gillam, S.S.; Woolf, L.I. The isolation and properties of phenylalanine hydroxylase from human liver (1974), Biochem. J., 139, 741-749.
[Martinez 1995] Martinez, A.; Knappskog, P.M.; Olafsdottir, S.; Doskeland, A.P.; Eiken, H.G.; Svebak, R.M.; Bozzini, M.; Apold, J.; Flatmark, T. Expression of recombinant human phenylalanine hydroxylase as fusion protein in Escherichia coli circumvents proteolytic degradation by host cell proteases. Isolation and characterization of the wild-type enzyme (1995), Biochem. J., 306, 589-597.
[Knappskog 1996] Knappskog, P.M.; Flatmark, T.; Aarden, J.M.; Haavik, J.; Martinez, A. Structure/function relationships in human phenylalanine hydroxylase. Effect of terminal deletions on the oligomerization, activation and cooperativity of substrate binding to the enzyme (1996), Eur. J. Biochem., 242, 813-821.
[Daubner 1997] Daubner, S.C.; Hillas, P.J.; Fitzpatrick, P.F. Expression and characterization of the catalytic domain of human phenylalanine hydroxylase (1997), Arch. Biochem. Biophys., 348, 295-302.
[Leandro 2000] Leandro, P.; Rivera, I.; Lechner, M.C.; de Almeida, I.T.; Konecki, D. The V388M mutation results in a kinetic variant form of phenylalanine hydroxylase (2000), Mol. Genet. Metab., 69, 204-212.
[Donlon 1998] Donlon, J.; Fallon, B.; Barrett, P.; Carroll, O.; Henderson, P.; Fairley, J.S. Hepatic phenylalanine hydroxylase of Clethrionomys glareolus Schreber as a bioindicator of pollution (1998), Biochem. Soc. Trans., 26, S64.
[Leandro 2001] Leandro, P.; Lechner, M.C.; Tavares de Almeida, I.; Konecki, D. Glycerol increases the yield and activity of human phenylalanine hydroxylase mutant enzymes produced in a prokaryotic expression system (2001), Mol. Genet. Metab., 73, 173-178.
[Stokka 2003] Stokka, A.J.; Flatmark, T. Substrate-induced conformational transition in human phenylalanine hydroxylase as studied by surface plasmon resonance analyses: the effect of terminal deletions, substrate analogues and phosphorylation (2003), Biochem. J., 369, 509-518.
[Thorolfsson 2003] Thorolfsson, M.; Teigen, K.; Martinez, A. Activation of phenylalanine hydroxylase: effect of substitutions at Arg68 and Cys237 (2003), Biochemistry, 42, 3419-3428.
[Goreish 2004] Goreish, A.H.; Bednar, S.; Jones, H.; Mitchell, S.C.; Steventon, G.B. Phenylalanine 4-monooxygenase and the S-oxidation of S-carboxymethyl-L-cysteine (2004), Drug Metabol. Drug Interact., 20, 159-174.
[Volner 2003] Volner, A.; Zoidakis, J.; Abu-Omar, M.M. Order of substrate binding in bacterial phenylalanine hydroxylase and its mechanistic implication for pterin-dependent oxygenases (2003), J. Biol. Inorg. Chem., 8, 121-128.
[Pavon 2006] Pavon, J.A.; Fitzpatrick, P.F. Insights into the catalytic mechanisms of phenylalanine and tryptophan hydroxylase from kinetic isotope effects on aromatic hydroxylation (2006), Biochemistry, 45, 11030-11037.
[Boonyapiwat 2005] Boonyapiwat, B.; Panagopoulos, P.; Jones, H.; Mitchell, S.C.; Forbes, B.; Steventon, G.B. Phenylalanine 4-monooxygenase and the S-oxidation of S-carboxymethyl-L-cysteine in HepG2 cells (2005), Drug Metabol. Drug Interact., 21, 1-18.
[Li 2008] Li, J.; Fitzpatrick, P.F. Characterization of metal ligand mutants of phenylalanine hydroxylase: Insights into the plasticity of a 2-histidine-1-carboxylate triad (2008), Arch. Biochem. Biophys., 475, 164-168.
[Leiros 2007] Leiros, H.K.; Pey, A.L.; Innselset, M.; Moe, E.; Leiros, I.; Steen, I.H.; Martinez, A. Structure of phenylalanine hydroxylase from Colwellia psychrerythraea 34H, a monomeric cold active enzyme with local flexibility around the active site and high overall stability (2007), J. Biol. Chem., 282, 21973-21986.
[Okano 2007] Okano, Y.; Takatori, K.; Kudo, S.; Sakaguchi, T.; Asada, M.; Kajiwara, M.; Yamano, T. Effects of tetrahydrobiopterin and phenylalanine on in vivo human phenylalanine hydroxylase by phenylalanine breath test (2007), Mol. Genet. Metab., 92, 308-314.
[Panay 2008] Panay, A.J.; Fitzpatrick, P.F. Kinetic isotope effects on aromatic and benzylic hydroxylation by Chromobacterium violaceum phenylalanine hydroxylase as probes of chemical mechanism and reactivity (2008), Biochemistry, 47, 11118-11124.
[Boonyapiwat 2008] Boonyapiwat, B.; Forbes, B.; Mitchell, S.; Steventon, G.B. Phenylalanine 4-monooxygenase and the S-oxidation of S-carboxymethyl-L-cysteine by human cytosolic fractions (2008), Drug Metabol. Drug Interact., 23, 261-282.
[Steventon 2009a] Steventon, G.B.; Mitchell, S.C. Phenylalanine 4-monooxygenase and the role of endobiotic metabolism enzymes in xenobiotic biotransformation (2009), Expert. Opin. Drug Metab. Toxicol., 5, 1213-1221.
[Kino 2009] Kino, K.; Hara, R.; Nozawa, A. Enhancement of L-tryptophan 5-hydroxylation activity by structure-based modification of L-phenylalanine 4-hydroxylase from Chromobacterium violaceum (2009), J. Biosci. Bioeng., 108, 184-189.
[Patel 2008] Patel, N.; Iliadou, C.; Boonyapiwat, B.; Barlow, D.; Forbes, B.; Mitchell, S.; Steventon, G. Enzyme kinetic and molecular modelling studies of sulphur-containing substrates of phenylalanine 4-monooxygenase (2008), J. Enzyme Inhib. Med. Chem., 23, 958-963.
[Dobrowolski 2009b] Dobrowolski, S.F.; Pey, A.L.; Koch, R.; Levy, H.; Ellingson, C.C.; Naylor, E.W.; Martinez, A. Biochemical characterization of mutant phenylalanine hydroxylase enzymes and correlation with clinical presentation in hyperphenylalaninaemic patients (2009), J. Inherit. Metab. Dis., 32, 10-21.
[Boonyapiwat 2009] Boonyapiwat, B.; Panaretou, B.; Forbes, B.; Mitchell, S.C.; Steventon, G.B. Human phenylalanine monooxygenase and thioether metabolism (2009), J. Pharm. Pharmacol., 61, 63-67.
[Stojiljkovic 2009] Stojiljkovic, M.; Perez, B.; Desviat, L.R.; Aguado, C.; Ugarte, M.; Pavlovic, S. The missense p.S231F phenylalanine hydroxylase gene mutation causes complete loss of enzymatic activity in vitro (2009), Protein J., 28, 294-299.
[Gersting 2010] Gersting, S.W.; Staudigl, M.; Truger, M.S.; Messing, D.D.; Danecka, M.K.; Sommerhoff, C.P.; Kemter, K.F.; Muntau, A.C. Activation of phenylalanine hydroxylase induces positive cooperativity toward the natural cofactor (2010), J. Biol. Chem., 285, 30686-30697.
[Boonyapiwat 2011] Boonyapiwat, B.; Mitchell, S.; Steventon, G. Recombinant heteromeric phenylalanine monooxygenase and the oxygenation of carbon and sulfur substrates (2011), J. Pharm. Pharmacol., 63, 558-564.
[Antypa 2010] Antypa, A.; Rebello, C.; Biernacka, A.; Krajewski, K.; Cassam, J.; Mitchell, S.C.; Steventon, G.B. Post-translational activation of human phenylalanine 4-monooxygenase from an endobiotic to a xenobiotic enzyme by reactive oxygen and reactive nitrogen species (2010), Xenobiotica, 40, 319-330.
[Ronau 2013] Ronau, J.A.; Paul, L.N.; Fuchs, J.E.; Corn, I.R.; Wagner, K.T.; Liedl, K.R.; Abu-Omar, M.M.; Das, C. An additional substrate binding site in a bacterial phenylalanine hydroxylase (2013), Eur. Biophys. J., 42, 691-708.
[Kim 2012] Kim, H.L.; Park, M.B.; Kim, Y.; Yang, Y.G.; Lee, S.W.; Zhuang, N.; Lee, K.H.; Park, Y.S. Dictyostelium phenylalanine hydroxylase is activated by its substrate phenylalanine (2012), FEBS Lett., 586, 3596-3600.
[Flydal 2012] Flydal, M.I.; Chatfield, C.H.; Zheng, H.; Gunderson, F.F.; Aubi, O.; Cianciotto, N.P.; Martinez, A. Phenylalanine hydroxylase from Legionella pneumophila is a thermostable enzyme with a major functional role in pyomelanin synthesis (2012), PLoS ONE, 7, e46209.
[Ronau 2014] Ronau, J.A.; Paul, L.N.; Fuchs, J.E.; Liedl, K.R.; Abu-Omar, M.M.; Das, C. A conserved acidic residue in phenylalanine hydroxylase contributes to cofactor affinity and catalysis (2014), Biochemistry, 53, 6834-6848 .
[Roberts 2014] Roberts, K.M.; Khan, C.A.; Hinck, C.S.; Fitzpatrick, P.F. Activation of phenylalanine hydroxylase by phenylalanine does not require binding in the active site (2014), Biochemistry, 53, 7846-7853 .
[Zhang 2016] Zhang, S.; Fitzpatrick, P.F. Identification of the allosteric site for phenylalanine in rat phenylalanine hydroxylase (2016), J. Biol. Chem., 291, 7418-7425 .